Pyridoxal 5'-phosphate salvage in Legionella pneumophila subsp. pneumophila (strain Philadelphia 1 / ATCC 33152 / DSM 7513)

Class: Cofactor metabolism

Sub-pathway: pyridoxal 5'-phosphate from pyridoxamine 5'-phosphate
Step 1 of 1: Pyridoxine/pyridoxamine 5'-phosphate oxidase, gene pdxH (lpg0536), UniProt Q5ZY37, EC 1.4.3.5
  pyridoxamine 5'-phosphate + O2 + H2O = pyridoxal 5'-phosphate + H2O2 + NH4(+) [RHEA:15817]
  pyridoxine 5'-phosphate + O2 = pyridoxal 5'-phosphate + H2O2 [RHEA:15149]
  Cofactors: FMN
  Function: Catalyzes the oxidation of either pyridoxine 5'-phosphate (PNP) or pyridoxamine 5'-phosphate (PMP) into pyridoxal 5'-phosphate (PLP).
  Evidence for the pathway: by sequence model

Sub-pathway: pyridoxal 5'-phosphate from pyridoxine 5'-phosphate
Step 1 of 1: Pyridoxine/pyridoxamine 5'-phosphate oxidase, gene pdxH (lpg0536), UniProt Q5ZY37, EC 1.4.3.5
  pyridoxamine 5'-phosphate + O2 + H2O = pyridoxal 5'-phosphate + H2O2 + NH4(+) [RHEA:15817]
  pyridoxine 5'-phosphate + O2 = pyridoxal 5'-phosphate + H2O2 [RHEA:15149]
  Cofactors: FMN
  Evidence for the pathway: by sequence model
